Organism: Homo sapiens
Source: CollecTRI2
Regulator class: other regulator or complex
Content: signed links from curated resources and from text mining of abstracts (ExTRI2); counts in brackets are statements of an increase or a decrease

Activated targets (1):
- HSPA5 (heat shock protein family A (Hsp70) member 5): GOA

Regulator: MBTPS2 (membrane bound transcription factor peptidase, site 2)
